mirdametinib
organism not stated, Comparative Toxicogenomics Database, MeSH C506614

Mirdametinib results in decreased activity of protein:
- MAP2K1, MAP2K2 (PMID 19282848)
